Relations between molecules in a Homo sapiens pathway from HumanCyc.
These relations were computed from reaction records, so a cited paper may support only one of the underlying steps.

5-methoxytryptamine is consumed under control of MAOA [PMID 11812236].
acceptor is used to produce hydrogen donor [PMID 423207, 1976062, 8301571, 14004224, 14257634, 15734728]; 5-methoxyindole-3-acetic acid.
5-Methoxyindoleacetaldehyde is used to produce 5-Methoxytryptophol, 5-methoxyindole-3-acetic acid, acceptor, hydrogen donor.
melatonin is used to produce 5-methoxytryptamine, acetate.
hydrogen donor is used to produce acceptor [PMID 3107223, 3931955, 6406469, 9378846, 10027795, 11050152 and 4 more]; 5-Methoxytryptophol.
5-methoxytryptamine is used to produce 5-Methoxyindoleacetaldehyde, ammonium, hydrogen peroxide.
MAOA controls production of hydrogen peroxide [PMID 2764901, 3996536, 4156831, 4398930, 6408492, 8211186 and 12 more]; 5-Methoxyindoleacetaldehyde [PMID 11812236]; ammonium [PMID 2764901, 3996536, 4156831, 6408492, 8255365, 8920635 and 9 more].
acceptor reacts with 5-Methoxyindoleacetaldehyde.
5-Methoxyindoleacetaldehyde reacts with hydrogen donor.

Genes (1): MAOA
Small molecules (10): 5-Methoxyindoleacetaldehyde; 5-Methoxytryptophol; 5-methoxyindole-3-acetic acid; 5-methoxytryptamine; acceptor; acetate; ammonium; hydrogen donor; hydrogen peroxide; melatonin

Pathway: melatonin degradation II